Gold Nanoparticle-Based Therapy for Muscle Inflammation and Oxidative Stress
Gold Nanoparticle-Based Therapy for Muscle Inflammation and Oxidative Stress. Ricardo A Pinho, et al. J Inflamm Res. 2022;15:3219-3234. PMC9166907, F3

Gold nanoparticle effects on muscle injury: AuNPs promote anti-inflammatory and antioxidant effects and interact with different molecules, which synergistically reduce oxidative stress. The entry of AuNPs into the cellular environment inhibits circulating proinflammatory cytokines, and interactions with CYS-179 of IKK-B and subsequent inhibition of the NF-kB pathway and amplification of the inflammatory response impact the regulation of oxidative stress.

Candidate Mus musculus genes, from OCR of the figure and alias matching: Il2, Il1, Il3
